Curated chemical-gene interactions, Comparative Toxicogenomics Database
Organism: organism not stated

Interactions in context:
- ALDH1A1 protein results in increased metabolism of the compound (PMID 16837774)
- RDH5 protein results in increased metabolism of the compound (PMID 16837774)
- the compound analog binds to and results in increased activity of RXRA protein (PMID 16364638)
- the compound analog binds to and results in increased activity of RXRB protein (PMID 16364638)
- the compound analog binds to and results in increased activity of RXRG protein (PMID 16364638)

Compound: Retinoids (MeSH D012176)
